Category: Growth arrest
Organism: Homo sapiens
Source: UniProt keyword, keyword

Members (18):
BRINP1, BRINP2, BRINP3, CGREF1, CGRRF1, DDIAS, DDIT3, EIF2AK4, GADD45A, GAS1, GAS2, HEPACAM, KMT2E, MTBP, NUPR2, PRNP, SGSM3, VASH1